ospemifene
Type: synthetic organic, approved drug

Targets:
Estrogen receptor-α [ESR1] (antagonist; pKi 6.4; human; PMID 23665515)
Estrogen receptor-β [ESR2] (antagonist; pKi 6.4; human; PMID 23665515)